# Regulatory-associated protein of mTOR (gene RPTOR, UniProt Q8N122, HMDBP13901); also called Raptor, p150 target of rapamycin (TOR)-scaffold protein

Organism: Homo sapiens
Specific function: Involved in the control of the mammalian target of rapamycin complex 1 (mTORC1) activity which regulates cell growth and survival, and autophagy in response to nutrient and hormonal signals; functions as a scaffold for recruiting mTORC1 substrates. mTORC1 is activated in response to growth factors or amino acids. Growth factor-stimulated mTORC1 activation involves a AKT1-mediated phosphorylation of TSC1-TSC2, which leads to the activation of the RHEB GTPase that potently activates the protein kinase activity of mTORC1. Amino acid-signaling to mTORC1 requires its relocalization to the lysosomes mediated by the Ragulator complex and the Rag GTPases. Activated mTORC1 up-regulates protein synthesis by phosphorylating key regulators of mRNA translation and ribosome synthesis. mTORC1 phosphorylates EIF4EBP1 and releases it from inhibiting the elongation initiation factor 4E (eiF4E). mTORC1 phosphorylates and activates S6K1 at 'Thr-389', which then promotes protein synthesis by phosphorylating PDCD4 and targeting it for degradation. Involved in ciliogenesis. mTORC1 complex in excitatory neuronal transmission is required for the prosocial behavior induced by the psychoactive substance lysergic acid diethylamide (LSD) (By similarity).
Domains: WD40 (PF00400), HEAT (PF02985), Raptor_N (PF14538)

## Pathways
AMPK signaling pathway (map04152); Autophagy - animal (map04140); Autophagy - other (map04136); Insulin signaling pathway (map04910); Longevity regulating pathway (map04211); Longevity regulating pathway - multiple species (map04213); MicroRNAs in cancer (map05206); mTOR signaling pathway (map04150); PI3K-Akt signaling pathway (map04151); Shigellosis (map05131); Thermogenesis (map04714)

## Gene Ontology
Biological process: positive regulation of transcription from RNA polymerase III promoter; positive regulation of endothelial cell proliferation; cellular response to amino acid stimulus; regulation of cell size; cell cycle arrest; positive regulation of peptidyl-threonine phosphorylation; regulation of cellular response to heat; regulation of autophagy; positive regulation of G1/S transition of mitotic cell cycle; social behavior; positive regulation of peptidyl-serine phosphorylation; response to xenobiotic stimulus; TOR signaling; regulation of cell growth; TORC1 signaling; viral reproduction; positive regulation of TOR signaling; regulation of macroautophagy; cellular response to nutrient levels; cellular response to leucine; positive regulation of protein serine/threonine kinase activity; cellular response to amino acid starvation; positive regulation of cell growth; cellular response to starvation
Cellular component: TORC1 complex; nucleoplasm; dendrite; neuronal cell body; lysosome; cytoplasm; cytosol; lysosomal membrane; cytoplasmic stress granule
Molecular function: TFIIIC-class transcription factor complex binding; RNA polymerase III type 3 promoter sequence-specific DNA binding; RNA polymerase III type 2 promoter sequence-specific DNA binding; RNA polymerase III type 1 promoter sequence-specific DNA binding; protein serine/threonine kinase inhibitor activity; protein kinase binding; protein-macromolecule adaptor activity; 14-3-3 protein binding; protein-containing complex binding; protein kinase activator activity

## References
PMID 15489334, PMID 18669648, PMID 19690332, PMID 18691976, PMID 19369195, PMID 17081983, PMID 19413330, PMID 16964243, PMID 16625196, PMID 18220336, PMID 10718198, PMID 19211835, PMID 12150926, PMID 12150925, PMID 12408816, PMID 20068231, PMID 23186163, PMID 21269460, PMID 24275569, PMID 21406692, PMID 19388141, PMID 12747827, PMID 15066126, PMID 17386266, PMID 18722121, PMID 18439900, PMID 20381137, PMID 19864431, PMID 23027611, PMID 22493283, PMID 23953116, PMID 24036451, PMID 23727834, PMID 25940091, PMID 26812014, PMID 30078703, PMID 30232230